A drug

[Properties]
- Formula: C28H30N2O2
- Exact mass: 426.2307
- Mol weight: 426.55

[Efficacy]
- Overactive bladder agent, Muscarinic acetylcholine receptor antagonist

[Targets]
- CHRM3

[Pathways of the targets]
- Calcium signaling pathway (hsa04020)
- Neuroactive ligand-receptor interaction (hsa04080)
- Cholinergic synapse (hsa04725)

[Metabolism]
- Enzyme: CYP3A4, CYP2D6

[Class]
- Neuropsychiatric agent
- DG01491  Muscarinic cholinergic receptor antagonist
- Metabolizing enzyme substrate
- DG01644  CYP2D6 substrate
- DG01633  CYP3A/CYP3A4 substrate
- DG02913  CYP3A4 substrate

Name of this drug: Darifenacin (USAN/INN)
KEGG drug D03654

[Classification]
- Anatomical Therapeutic Chemical (ATC) classification > G GENITO URINARY SYSTEM AND SEX HORMONES > G04 UROLOGICALS > G04B UROLOGICALS > G04BD Drugs for urinary frequency and incontinence > G04BD10 Darifenacin
- Drug groups > Neuropsychiatric agent > DG01491  Muscarinic cholinergic receptor antagonist > DG00482  Darifenacin
- Drug groups > Metabolizing enzyme substrate > DG01644  CYP2D6 substrate > DG00482  Darifenacin
- Drug groups > Metabolizing enzyme substrate > DG01633  CYP3A/CYP3A4 substrate > DG02913  CYP3A4 substrate > DG00482  Darifenacin
- Target-based classification of drugs > G Protein-coupled receptors > Rhodopsin family > Acetylcholine (muscarinic) > CHRM3
- Drug metabolizing enzymes and transporters [br08309.html] > Drug metabolizing enzymes

[Comment]
- ATC code: G04BD10
- Chemical structure group: DG00482
- Product (DG00482): D01699<US>

[Cross-references]
- CAS: 133099-04-4
- PubChem: 17397751
- ChEBI: 391960
- LigandBox: D03654
